An enzyme

Reaction
  acetyl-CoA + CMP-N-acetyl-beta-neuraminate = CoA + CMP-N-acetyl-9-O-acetyl-beta-neuraminate

Reactions in KEGG
  Acetyl-CoA + CMP-N-acetylneuraminate <=> CoA + CMP-N-acetyl-9-O-acetyl-beta-neuraminate (R13416)
  Acetyl-CoA + N-Acetylneuraminate <=> CoA + N-Acetyl-9-O-acetylneuraminate (R01808)
  Acetyl-CoA + N-Acetylneuraminate <=> CoA + N-Acetyl-7-O-acetylneuraminate (R01807)

Substrates
  acetyl-CoA; CMP-N-acetyl-beta-neuraminate

Products
  CoA; CMP-N-acetyl-9-O-acetyl-beta-neuraminate

This enzyme is N-acetylneuraminate 9-O-acetyltransferase.
EC 2.3.1.45
Class: Transferases > Acyltransferases > Transferring groups other than aminoacyl groups
Systematic name: acetyl-CoA:CMP-N-acetyl-beta-neuraminate 9-O-acetyltransferase
Also called: N-acetylneuraminate 7(8)-O-acetyltransferase; sialate O-acetyltransferase; N-acetylneuraminate 7,8-O-acetyltransferase; acetyl-CoA:N-acetylneuraminate-7- or 8-O-acetyltransferase; acetyl-CoA:N-acetylneuraminate-7- and/or 8-O-acetyltransferase; glycoprotein 7(9)-O-acetyltransferase; acetyl-CoA:N-acetylneuraminate-9(7)-O-acetyltransferase; N-acetylneuraminate O7-(or O9-)acetyltransferase; acetyl-CoA:N-acetylneuraminate-9(or 7)-O-acetyltransferase; CASD1; acetyl-CoA:N-acetylneuraminate 7-O(or 9-O)-acetyltransferase; N-acetylneuraminate 7-O(or 9-O)-acetyltransferase

Comment
  The enzyme, found in animals, is essential for the formation of acetylated sialoglycans. The acetyl group has been shown to spontaneously move between the 9-O, 8-O, and 7-O positions of the neuraminate, with 9-O acetylation being most favoured.

Orthologs
  N-acetylneuraminate 9-O-acetyltransferase (CASD1, K03377): human CASD1; Arabidopsis RWA4, RWA3, RWA2, RWA1

History
  EC 2.3.1.45 created 1972, modified 2024

References
  Schauer R. [Biosynthesis of N-acetyl-O-acetylneuraminic acids. I. Incorporation of (14C) acetate into sections of the submaxillary salivary gland of ox and horse] Hoppe Seylers Z Physiol Chem 351:595-602 (1970) PMID:5446640
  Schauer R. [Biosynthesis of N-acetyl-O-acetylneuraminic acids. II. Substrate and intracellular localization of bovine acetyl-coenzyme A: N-acetylneuraminate-7- and 8-O-acetyltransferase] Hoppe Seylers Z Physiol Chem 351:749-58 (1970) PMID:5425947
  Baumann AM et al. 9-O-Acetylation of sialic acids is catalysed by CASD1 via a covalent acetyl-enzyme intermediate. Nat Commun 6:7673 (2015) PMID:26169044
